Relations of Homo sapiens DHRS7C in Comparative Toxicogenomics Database, through Pathway Commons

DHRS7C is affected by Aflatoxin B2 alpha [PMID 30157460]; benzo[a]pyrene [PMID 27901495]; folic acid [PMID 21867686]; rotenone [PMID 29955902]; sunitinib [PMID 31533062].